MNXR153181: Cyclopropane fatty acid synthase (Phosphatidylglycerol, n-C16:0)

Reaction: 2 S-adenosyl-L-homocysteine + 2 H(+) + Cyclopropane phosphatidylglycerol (dihexadec-9,10-cyclo-anoyl, n-C16:0 cyclo) = 2 S-adenosyl-L-methionine + Phosphatidylglycerol (dihexadec-9-enoyl, n-C16:1)
Mass and charge balanced.
Compounds:
- S-adenosyl-L-homocysteine (MNXM1102167; chebi:57856), C14H20N6O5S, charge 0, SMILES NC1=NC=NC2=C1N=CN2[C@@H]1O[C@H](CSCC[C@H]([NH3+])C(=O)[O-])[C@@H](O)[C@H]1O
- H(+) (MNXM1; mnx:PROTON), H, charge 1, SMILES [H+]
- Cyclopropane phosphatidylglycerol (dihexadec-9,10-cyclo-anoyl, n-C16:0 cyclo) (MNXM736952; biggM:cpg160), C40H74O10P, charge -1, SMILES CCCCCCC1CC1CCCCCCCC(=O)OCC(COP(=O)([O-])OCC(O)CO)OC(=O)CCCCCCCC1CC1CCCCCC
- S-adenosyl-L-methionine (MNXM1363767; chebi:59789), C15H23N6O5S, charge 1, SMILES C[S+](CC[C@H]([NH3+])C(=O)[O-])C[C@H]1O[C@@H](N2C=NC3=C2N=CN=C3N)[C@H](O)[C@@H]1O
- Phosphatidylglycerol (dihexadec-9-enoyl, n-C16:1) (MNXM739991; biggM:pg161), C38H70O10P, charge -1, SMILES CCCCCCC=CCCCCCCCC(=O)OCC(COP(=O)([O-])OCC(O)CO)OC(=O)CCCCCCCC=CCCCCCC
EC numbers: 2.1.1.79 (cyclopropane-fatty-acyl-phospholipid synthase)

The same reaction in each source database:
- BiGG CFAS160G (Cyclopropane fatty acid synthase (Phosphatidylglycerol, n-C16:0)): 2 S-Adenosyl-L-homocysteine + Cyclopropane phosphatidylglycerol (dihexadec-9,10-cyclo-anoyl, n-C16:0 cyclo) + 2 H+ = 2 S-Adenosyl-L-methionine + Phosphatidylglycerol (dihexadec-9-enoyl, n-C16:1)
